probable ferredoxin (PA4772)

Organism: Pseudomonas aeruginosa PAO1
Location: Cytoplasmic
General function: oxidation-reduction process
Specific function: catalytic activity, oxidoreductase activity, acting on CH-OH group of donors, flavin adenine dinucleotide binding, iron-sulfur cluster binding, UDP-N-acetylmuramate dehydrogenase activity, oxidoreductase activity

Gene Ontology:
Function: catalytic activity; oxidoreductase activity, acting on CH-OH group of donors; flavin adenine dinucleotide binding; iron-sulfur cluster binding; UDP-N-acetylmuramate dehydrogenase activity; oxidoreductase activity
Process: oxidation-reduction process